TIGD2 (Homo sapiens): relations recorded in Comparative Toxicogenomics Database
Gene-to-gene relations here were derived automatically, often by joining two papers through a shared chemical. They need not mean that one gene acts on the other.

TIGD2 has its expression controlled by INS [PMID 28628672]; NOG [PMID 27188386].
TIGD2 has its state changed by AQP7 [PMID 11972053, 32406909]; AQP9 [PMID 11972053, 19341753, 32406909]; AS3MT [PMID 28537708, 32406909]; CTSL [PMID 23968587, 32406909]; GSTO1 [PMID 16930657, 32406909]; PNP [PMID 12928150, 19248796, 32406909]; SLCO1B1 [PMID 16479312, 32406909].
TIGD2 is affected by (-)-epigallocatechin 3-gallate [PMID 22079256]; 17beta-estradiol [PMID 20660070]; 3-isobutyl-1-methyl-7H-xanthine [PMID 28628672]; 4,4'-sulfonyldiphenol [PMID 28628672]; 4-(ethoxymethylene)-2-phenyloxazol-5-one [PMID 23999411]; Arsenic Trioxide [PMID 20458559]; Lactic Acid [PMID 30851411]; Resveratrol [PMID 23557933]; aflatoxin B1 [PMID 27153756]; aristolochic acid A [PMID 33212167]; arsenite(3-) [PMID 32406909]; atrazine [PMID 22378314]; benzo[a]pyrene [PMID 27901495]; copper(II) sulfate [PMID 19549813]; coumarin [PMID 35688186]; cyclosporin A [PMID 25562108]; dexamethasone [PMID 28628672]; dorsomorphin [PMID 27188386]; doxorubicin [PMID 29803840]; formaldehyde [PMID 20655997]; indometacin [PMID 28628672]; iron dichloride [PMID 35984750]; leflunomide [PMID 28988120]; melphalan [PMID 22363485]; methylmercury chloride [PMID 28001369].
TIGD2 is affected by potassium chromate [PMID 22079256]; progesterone [PMID 20660070]; quercetin [PMID 21632981]; sodium arsenite [PMID 22714537]; sunitinib [PMID 31533062]; trichostatin A [PMID 26272509, 27188386]; urethane [PMID 28818685]; valproic acid [PMID 23179753, 25979313].
TIGD2 is in a complex with G3BP1.